RNF4
Type: protein
Organism: Homo sapiens
Identifier: P78317
Protein name: E3 ubiquitin-protein ligase RNF4

Curated causal relations that act on it:
1. CDK2 (Cyclin-dependent kinase 2) up-regulates the activity of RNF4 by phosphorylation at Thr112 (DVYVTTHtPRNARDE), Thr26 (RTREATStPEISLEA).
  Evidence (PMID 25948581; Homo sapiens, HEK-293T cell): Here we reported that CDK2 could phosphorylate RNF4 on T26 and T112 and enhance RNF4 E3 ligase activity, which is important for MDC1 degradation and proper HR repair during S phase.
2. Ub:E2 (complex: E2 conjugating enzyme, Ubiquitin) up-regulates the activity of RNF4 by ubiquitination.
  Evidence (PMID 34199813; Homo sapiens): The ubiquitination process is mediated sequentially by three classes of enzymes consisting of a Ub-activating enzyme E1, a Ub-conjugating enzyme E2, and a Ub ligase E3. Ub is first activated by E1 in an adenosine 5′-triphosphate (ATP)-dependent manner t
3. PATZ1 (POZ-, AT hook-, and zinc finger-containing protein 1) down-regulates RNF4 by binding.
  Evidence (PMID 10713105; Homo sapiens): In vitro and in vivo interaction between rnf4 and patz was demonstrated / patz acted as a transcriptional repressor, whereas its partner rnf4 behaved as a transcriptional activator./ the association of patz with rnf4 switches activation to repression